Organism: Homo sapiens

Ligands in cell-cell communication lists:
1. APOB (Apolipoprotein B-100): listed by CellChatDB v2, CellPhoneDB v5, OmniPath ligrecextra; ApoB signalling; cell-cell contact; Signaling by Apolipoprotein; ligand-receptor

Receptor: APOBR
Protein name: Apolipoprotein B receptor